Pathway figure: Enzymatic Metabolism of Flavonoids by Gut Microbiota and Its Impact on Gastrointestinal Cancer
Paper: Enzymatic Metabolism of Flavonoids by Gut Microbiota and Its Impact on Gastrointestinal Cancer. Raghad Khalid AL-Ishaq, et al. Cancers (Basel). 2021 Aug;13(16):3934. PMC8394324, F9
Possible Homo sapiens genes, matched automatically to the figure's text: TP53, TP63, TP73, CDKN1A, TCEAL1, NSG1, H3P16, WARS1

Caption: Schematic illustration of the impact of flavonoids on cell cycle arrest. Red arrows represent the effects of GI cancer on the pathway, while the green arrows illustrate the impact of flavonoids on the pathway. Created with BioRender.com (accessed on 3 August 2021).
